Kinetic measurements of one enzymatic reaction
Escherichia coli: thiosulfate sulfurtransferase (EC 2.8.1.1), pspE (P23857). Source: Biochemical and Genetic Characterization of PspE and GlpE, Two Single-domain Sulfurtransferases of Escherichia coli (PMID 19088907).
  - forward direction; activated by Cysteine; rate law Ping Pong; recombinant; pH 8.6, 25 °C; concentration(Cysteine) 0.001 M, concentration(Thiosulfate) 0.004 to 0.01 M, Km(1,4-Dithiothreitol) 0.01 M

Reaction: 1,4-Dithiothreitol + Thiosulfate <-> Oxidized dithiothreitol + Sulfide + Sulfite (SABIO-RK)